A KEGG ortholog group

Reactions catalysed:
  D-Arabinose + NADP+ <=> D-Arabinono-1,4-lactone + NADPH + H+ (R01575)

Pathways:
  Ascorbate and aldarate metabolism (map00053)
  Metabolic pathways (map01100)

Functional classification:
  Enzymes > 1. Oxidoreductases > 1.1  Acting on the CH-OH group of donors > 1.1.1  With NAD+ or NADP+ as acceptor > 1.1.1.427  this ortholog

Name of this ortholog: D-arabinose 1-dehydrogenase (NADP+)
KEGG ortholog K19590
Symbol: araDH
EC: 1.1.1.427

Cross-references:
  COG: COG1064
  GO: 0106271

References:
  Brouns SJ et al. Identification of the missing links in prokaryotic pentose oxidation pathways: evidence for enzyme recruitment. J Biol Chem 281:27378-88 (2006) doi:10.1074/jbc.M605549200
  Brouns SJ et al. Crystal structure and biochemical properties of the D-arabinose dehydrogenase from Sulfolobus solfataricus. J Mol Biol 371:1249-60 (2007) doi:10.1016/j.jmb.2007.05.097
